Caption: SAM is a methyl donor, and dcSAM inhibits Dnmt activity. ODC = Ornithine decarboxylase; AdoMetDC = Adenosylmethionine decarboxylase; SAM = S-adenosylmethionine; dcSAM = Decarboxylate S-adenosylmethionine; Dnmt = DNA methyltransferase.
Paper: Increased Polyamine Intake Inhibits Age-Associated Alteration in Global DNA Methylation and 1,2-Dimethylhydrazine-Induced Tumorigenesis. Kuniyasu Soda, et al. PLoS One. 2013;8(5):e64357. PMC3655973, F1
Pathway figure: Increased Polyamine Intake Inhibits Age-Associated Alteration in Global DNA Methylation and 1,2-Dimethylhydrazine-Induced Tumorigenesis
